Adhesion by L1CAM
Organism: Homo sapiens
Source: CellPhoneDB v5

Ligand -> receptor pairs (+ joins subunits):
1. L1CAM -> L1CAM (adhesion-adhesion; PMID 18701456)
2. L1CAM -> ITGA2B+ITGB3 (ligand-receptor)
3. L1CAM -> ITGB1+ITGA5 (ligand-receptor)
4. L1CAM -> ITGB1+ITGA9 (ligand-receptor)
5. L1CAM -> ITGB1+ITGAV (ligand-receptor)
6. L1CAM -> ITGAV+ITGB3 (ligand-receptor; PMID 9396761)
7. L1CAM -> EZR+L1CAM (ligand-receptor)

Ligand-side genes: L1CAM (Neural cell adhesion molecule L1)
Receptor genes: EZR (Ezrin); ITGA2B (Integrin alpha-IIb); ITGA5 (Integrin alpha-5); ITGA9 (Integrin alpha-9); ITGAV (Integrin alpha-V); ITGB1 (Integrin beta-1); ITGB3 (Integrin beta-3); L1CAM (Neural cell adhesion molecule L1)